EBNA1 hijacks the host kinase CK2 to disrupt PML nuclear bodies. (Human-Epstein-Barr virus)
GO-CAM causal activity model. Organism: Homo sapiens, Human herpesvirus 4 strain B95-8.

Activities:
1. enzyme-substrate adaptor activity, enabled by EBNA1 [direct assay: PMID 20719947]
   input: CSNK2B [PMID 20719947]; USP7 [PMID 20719947]
   occurs in: host cell PML body [PMID 20719947]
   part of: symbiont-mediated disruption of host cell PML body [PMID 20719947]
   directly positively regulates (+) step 3 (CSNK2B protein kinase regulator activity) [direct assay: PMID 20719947]; step 2 (USP7 K48-linked deubiquitinase activity) [direct assay: PMID 20719947]
2. K48-linked deubiquitinase activity, enabled by USP7 [direct assay: PMID 25944111]
   occurs in: PML body [PMID 20719947]
   part of: symbiont-mediated disruption of host cell PML body [PMID 20719947]
   is causally upstream of, negative effect (-) step 5 (PML molecular adaptor activity) [direct assay: PMID 20719947]
3. protein kinase regulator activity, enabled by CSNK2B [biological aspect of ancestor: GO_REF:0000033]
   input: CSNK2A1 [GO_REF:0000033]
   occurs in: PML body [PMID 20719947]
   part of: symbiont-mediated disruption of host cell PML body [PMID 20719947]
   directly positively regulates (+) step 4 (CSNK2A1 kinase activity) [biological aspect of ancestor: GO_REF:0000033]
4. kinase activity, enabled by CSNK2A1 [direct assay: PMID 18548200]
   input: PML [PMID 20719947]
   occurs in: PML body [PMID 20719947]
   part of: symbiont-mediated disruption of host cell PML body [PMID 20719947]
   indirectly negatively regulates (-) step 5 (PML molecular adaptor activity) [direct assay: PMID 18548200]
5. molecular adaptor activity, enabled by PML [direct assay: PMID 20719947]
   occurs in: PML body [GO_REF:0000033]
   part of: PML body organization [GO_REF:0000033]

Gene products: CSNK2A1, CSNK2B, EBNA1, PML, USP7